Phospholipid metabolism in Neisseria meningitidis serogroup B (strain ATCC BAA-335 / MC58)

Class: Lipid metabolism

Member: Phosphate acyltransferase, gene plsX (NMB1913), UniProt Q9JXR8, EC 2.3.1.274
  a fatty acyl-[ACP] + phosphate = an acyl phosphate + holo-[ACP] [RHEA:42292]
  Location: Cytoplasm
  Function: Catalyzes the reversible formation of acyl-phosphate (acyl-PO(4)) from acyl-[acyl-carrier-protein] (acyl-ACP). This enzyme utilizes acyl-ACP as fatty acyl donor, but not acyl-CoA.
  Evidence for the pathway: by sequence model
Member: Glycerol-3-phosphate acyltransferase, gene plsY (NMB1062), UniProt Q9JZG9, EC 2.3.1.275
  an acyl phosphate + sn-glycerol 3-phosphate = a 1-acyl-sn-glycero-3-phosphate + phosphate [RHEA:34075]
  Location: Cell inner membrane; Multi-pass membrane protein
  Evidence for the pathway: by sequence model
